Pathway: cell wall polysaccharide biosynthesis
Organism: Pisum sativum (Garden pea) (Lathyrus oleraceus)

Class: Cell wall biogenesis

Member: Bifunctional UDP-glucose 4-epimerase and UDP-xylose 4-epimerase 1, gene UGE1, UniProt B0M3E8, EC 5.1.3.2, 5.1.3.5
  UDP-alpha-D-glucose = UDP-alpha-D-galactose [RHEA:22168] PMID:19754426
  UDP-beta-L-arabinopyranose = UDP-alpha-D-xylose [RHEA:11320] PMID:19754426
  Cofactors: NAD(+)
  Regulation: Inhibited by Hg(2+).
  Function: Catalyzes the interconversion between UDP-glucose and UDP-galactose and the interconversion between UDP-arabinose and UDP-xylose.
  Evidence for the pathway: curator inference
